Causal activity model. Organism: Mus musculus.

1. structural constituent of chromatin, enabled by H3f4 [PMID 26388943]
   is causally upstream of or within step 2 (DNA replication-dependent chromatin assembly) [PMID 26388943]
2. DNA replication-dependent chromatin assembly
   part of: heterochromatin organization [PMID 26388943]
3. structural constituent of chromatin, enabled by Gm6421 [PMID 26388943]
   is causally upstream of or within chromatin organization [PMID 26388943]
4. structural constituent of chromatin, enabled by H3f3c [PMID 26388943]
   is causally upstream of or within chromatin organization [PMID 26388943]
5. structural constituent of chromatin, enabled by H3f5 [PMID 26388943]
   is causally upstream of or within chromatin organization [PMID 26388943]
6. structural constituent of chromatin, enabled by Gm10257 [PMID 26388943]
   is causally upstream of or within chromatin organization [PMID 26388943]
7. structural constituent of chromatin, enabled by H3f3a-ps1 [PMID 26388943]
   is causally upstream of or within chromatin organization [PMID 26388943]
8. structural constituent of chromatin, enabled by H3f3a-ps2 [PMID 26388943]
   is causally upstream of or within chromatin organization [PMID 26388943]
Other statements:
- Gm10257 (located in condensed nuclear chromosome) [PMID 26388943]
- Gm10257 (located in euchromatin) [PMID 26388943]
- Gm6421 (located in condensed nuclear chromosome) [PMID 26388943]
- Gm6421 (located in euchromatin) [PMID 26388943]
- H3f3a-ps1 (located in condensed nuclear chromosome) [PMID 26388943]
- H3f3a-ps1 (located in euchromatin) [PMID 26388943]
- H3f3a-ps2 (located in condensed nuclear chromosome) [PMID 26388943]
- H3f3c (located in condensed nuclear chromosome) [PMID 26388943]
- H3f3c (located in euchromatin) [PMID 26388943]
- H3f4 (located in condensed nuclear chromosome) [PMID 26388943]
- H3f4 (located in heterochromatin (part of testis)) [PMID 26388943]
- H3f5 (located in condensed nuclear chromosome) [PMID 26388943]
- H3f5 (located in euchromatin) [PMID 26388943]

Gene products: Gm10257, Gm6421, H3f3a-ps1, H3f3a-ps2, H3f3c, H3f4, H3f5

Model: Tissue-specific expression of histone H3 variants diversified after species separation (mouse)